Reaction: diphosphate + geranylgeranyl bacteriochlorophyllide a = Bacteriochlorophyllide a + (2E,6E,10E)-geranylgeranyl diphosphate
Mass and charge balanced.

The same reaction in each source database:
- KEGG: Geranylgeranyl diphosphate + Bacteriochlorophyllide a <=> Geranylgeranyl bacteriochlorophyllide a + Diphosphate

Names: geranylgeranyl-diphosphate:bacteriochlorophyllide-a geranylgeranytransferase; bacteriochlorophyll a synthase
EC numbers: 2.5.1.133 (bacteriochlorophyll a synthase)
Source identifiers: KEGG R11514
MetaNetX MNXR151073
